Organism: Homo sapiens

Regulation collected from pathway and interaction resources:
1. E2F4 (Transcription factor E2F4) regulates transcription of [this gene product] [HTRIdb; PMID 17531812]

Target: PRR23C
Identifier: Q6ZRP0
Protein name: Proline-rich protein 23C